Pathway figure: Huangqi Sanxian Decoction Inhibiting Osteoclast Differentiation Based on Network Pharmacology
Paper: Mechanism of Huangqi Sanxian Decoction Inhibiting Osteoclast Differentiation Based on Network Pharmacology. Jian-Xin Shi, et al. Evid Based Complement Alternat Med. 2022;2022:8769531. PMC9225917, F12
Text mining of the figure suggests these Homo sapiens genes: TLR2, TLR4, BCR, SYK, CD19, GRB2, RAC1, TSC2, MTOR, RHEB, BAD, MYC, MYB
Text mining of the figure suggests these Mus musculus genes: Tlr2, Tlr4, Bcr, Syk, Cd19, Grb2, Rac1, ras, Tsc2, Mtor, Rheb, Bad, bd, Myc, Myb

Caption: Enriched hsa04151 PI3K/Akt signaling pathway; predicted intervention pathway proteins are in red.
